grm6b (ZFIN:ZDB-GENE-021120-2)
Organism: Danio rerio
Type: Gene Ontology causal activity model

Annotated activities:
- grm6b has group III metabotropic glutamate receptor activity [PMID 22523578]
- grm6b acts causally upstream of or within detection of light stimulus involved in visual perception [PMID 22523578]